N-octanoyl-1-hexadecanoyl-2-(9Z,12Z-octadecadienoyl)-sn-glycero-3-phosphoethanolamine + H2O = N-octanoyl ethanolamine + 1-hexadecanoyl-2-(9Z,12Z-octadecadienoyl)-sn-glycero-3-phosphate + H(+)
Rhea reaction RHEA:45612

Left side:
- N-octanoyl-1-hexadecanoyl-2-(9Z,12Z-octadecadienoyl)-sn-glycero-3-phosphoethanolamine [N-capryloyl-1-palmitoyl-2-linoleoyl-sn-glycero-3-phosphoethanolamine(1−)]: CHEBI:85296; formula C47H87NO9P, charge -1; SMILES CCCCC/C=C\C/C=C\CCCCCCCC(=O)O[C@H](COC(=O)CCCCCCCCCCCCCCC)COP(=O)([O-])OCCNC(=O)CCCCCCC
- H2O [water]: CHEBI:15377; formula H2O, charge 0; SMILES O
Right side:
- N-octanoyl ethanolamine [N-(octanoyl)ethanolamine]: CHEBI:85302; formula C10H21NO2, charge 0; SMILES CCCCCCCC(=O)NCCO
- 1-hexadecanoyl-2-(9Z,12Z-octadecadienoyl)-sn-glycero-3-phosphate [1-hexadecanoyl-2-(9Z,12Z-octadecadienoyl)-sn-glycero-3-phosphate(2−)]: CHEBI:72860; formula C37H67O8P, charge -2; SMILES CCCCC/C=C\C/C=C\CCCCCCCC(=O)O[C@H](COC(=O)CCCCCCCCCCCCCCC)COP(=O)([O-])[O-]
- H(+) [hydron]: CHEBI:15378; formula H, charge 1; SMILES [H+]
Reaction SMILES (left to right): CCCCC/C=C\C/C=C\CCCCCCCC(=O)O[C@H](COC(=O)CCCCCCCCCCCCCCC)COP(=O)([O-])OCCNC(=O)CCCCCCC.[H]O[H]>>CCCCCCCC(=O)NCCO.CCCCC/C=C\C/C=C\CCCCCCCC(=O)O[C@H](COC(=O)CCCCCCCCCCCCCCC)COP(=O)([O-])[O-].[H+]
Status: approved, chemically balanced.
Gene Ontology function: GO:0070290 N-acylphosphatidylethanolamine-specific phospholipase D activity
Specific form of: an N-acyl-1,2-diacyl-sn-glycero-3-phosphoethanolamine + H2O = an N-acylethanolamine + a 1,2-diacyl-sn-glycero-3-phosphate + H(+) (RHEA:33159)

Enzymes curated in Swiss-Prot (5 proteins, 5 organisms):
- Rattus norvegicus (Rat): Napepld, N-acyl-phosphatidylethanolamine-hydrolyzing phospholipase D (Q769K2; physiological direction left-to-right; experimental; PMID:16527816)
- Bos taurus (Bovine): NAPEPLD, N-acyl-phosphatidylethanolamine-hydrolyzing phospholipase D (Q58CN9; physiological direction left-to-right; by similarity)
- Homo sapiens (Human): NAPEPLD, N-acyl-phosphatidylethanolamine-hydrolyzing phospholipase D (Q6IQ20; physiological direction left-to-right; by similarity)
- Mus musculus (Mouse): Napepld, N-acyl-phosphatidylethanolamine-hydrolyzing phospholipase D (Q8BH82; physiological direction left-to-right; by similarity)
- Pongo abelii (Sumatran orangutan) (Pongo pygmaeus abelii): NAPEPLD, N-acyl-phosphatidylethanolamine-hydrolyzing phospholipase D (Q5RCU3; physiological direction left-to-right; by similarity)

Literature: PMID:16527816
